Relations of Homo sapiens GNAT2 in Comparative Toxicogenomics Database, through Pathway Commons

GNAT2 is affected by 2-palmitoylglycerol [PMID 37199045]; Lactic Acid [PMID 30851411]; all-trans-retinoic acid [PMID 33167477]; benzo[a]pyrene [PMID 27901495]; butanal [PMID 26079696]; cisplatin [PMID 27392435].